an N-(1-deoxy-beta-D-fructopyranos-1-yl)amine + O2 = an (E)-{[(2R,3S,4R,5R)-2,3,4,5-tetrahydroxyoxan-2-yl]methylidene}amine + H2O2 + H(+)
Rhea reaction RHEA:77791

Left side:
- an N-(1-deoxy-beta-D-fructopyranos-1-yl)amine [N-(1-deoxy-β-D-fructopyranos-1-yl)amine(1+)]: CHEBI:228143; formula C7H15NO5R, charge 1; SMILES *C[NH2+]C[C@@]1(O)OC[C@@H](O)[C@@H](O)[C@@H]1O
- O2 [dioxygen]: CHEBI:15379; formula O2, charge 0; SMILES O=O
Right side:
- an (E)-{[(2R,3S,4R,5R)-2,3,4,5-tetrahydroxyoxan-2-yl]methylidene}amine [(E)-{[(2R,3S,4R,5R)-2,3,4,5-tetrahydroxyoxan-2-yl]methylidene}amine]: CHEBI:228144; formula C7H12NO5R, charge 0; SMILES *C/N=C/[C@@]1(O)OC[C@@H](O)[C@@H](O)[C@@H]1O
- H2O2 [hydrogen peroxide]: CHEBI:16240; formula H2O2, charge 0; SMILES OO
- H(+) [hydron]: CHEBI:15378; formula H, charge 1; SMILES [H+]
Reaction SMILES (left to right): *C[NH2+]C[C@@]1(O)OC[C@@H](O)[C@@H](O)[C@@H]1O.O=O>>*C/N=C/[C@@]1(O)OC[C@@H](O)[C@@H](O)[C@@H]1O.[H]OO[H].[H+]
Status: approved, chemically balanced.
Cross-references: MetaCyc RXN-22784; KEGG R13024
Comment: RHEA:77791 part of RHEA:77787 Published in: Horiuchi, T., Kurokawa, T. and Saito, N. Purification and properties of fructosyl-amino acid oxidase from Corynebacterium sp. 2-4-1. Agr Biol Chem Tokyo 53 (1989) 103–110. DOI: 10.1080/00021369.1989.10869245
General form of 7 reaction(s):
- N-(1-deoxy-beta-D-fructopyranos-1-yl)glycine + O2 = 2-[(E)-{[(2R,3S,4R,5R)-2,3,4,5-tetrahydroxyoxan-2-yl]methylidene}amino]acetate + H2O2 + H(+) (RHEA:77799)
- N-(1-deoxy-beta-D-fructopyranos-1-yl)-L-valine + O2 = (2S)-3-methyl-2-[(E)-{[(2R,3S,4R,5R)-2,3,4,5-tetrahydroxyoxan-2-yl]methylidene}amino]butanoate + H2O2 + H(+) (RHEA:77811)
- N-(1-deoxy-beta-D-fructopyranos-1-yl)-L-alanine + O2 = (2S)-2-[(E)-{[(2R,3S,4R,5R)-2,3,4,5-tetrahydroxyoxan-2-yl]methylidene}amino]propanoate + H2O2 + H(+) (RHEA:77823)
- N-(1-deoxy-beta-D-fructopyranos-1-yl)-L-glutamate + O2 = (2S)-2-[(E)-{[(2R,3S,4R,5R)-2,3,4,5-tetrahydroxyoxan-2-yl]methylidene}amino]pentanedioate + H2O2 + H(+) (RHEA:77835)
- N-(1-deoxy-beta-D-fructopyranos-1-yl)-L-tyrosine + O2 = (2S)-3-(4-hydroxyphenyl)-2-[(E)-{[(2R,3S,4R,5R)-2,3,4,5-tetrahydroxyoxan-2-yl]methylidene}amino]propanoate + H2O2 + H(+) (RHEA:77847)
- N-(1-deoxy-beta-D-fructopyranos-1-yl)-L-phenylalanine + O2 = (2S)-3-phenyl-2-[(E)-{[(2R,3S,4R,5R)-2,3,4,5-tetrahydroxyoxan-2-yl]methylidene}amino]propanoate + H2O2 + H(+) (RHEA:77859)
- N-(1-deoxy-beta-D-fructopyranos-1-yl)-L-leucine + O2 = (2S)-4-methyl-2-[(E)-{[(2R,3S,4R,5R)-2,3,4,5-tetrahydroxyoxan-2-yl]methylidene}amino]pentanoate + H2O2 + H(+) (RHEA:77871)

Literature: PMID:14568004, PMID:12506967
